[(1->2)-alpha-L-Rhamnosyl-(1->4)-alpha-D-galacturonosyl]n
KEGG compound C21817
Also called: Rhamnogalacturonan I

Properties:
- Formula: C12H20O11(C12H18O10)n

Reactions:
- UDP-L-rhamnose + alpha-D-Galacturonosyl-[(1->2)-alpha-L-rhamnosyl-(1->4)-alpha-D-galacturonosyl]n <=> UDP + [(1->2)-alpha-L-Rhamnosyl-(1->4)-alpha-D-galacturonosyl]n (R11972, EC 2.4.1.351)

Comment:
- Generic compound in reaction hierarchy

Cross-references:
- PubChem: 363669743
